Organism: Mus musculus

Components:
Rps16 (Small ribosomal subunit protein uS9, UniProt P14131)
Rpsa (Small ribosomal subunit protein uS2, UniProt P14206)
Rps2 (Small ribosomal subunit protein uS5, UniProt P25444)
Rps20 (Small ribosomal subunit protein uS10, UniProt P60867)
Rps7 (Small ribosomal subunit protein eS7, UniProt P62082)
Rps8 (Small ribosomal subunit protein eS8, UniProt P62242)
Rps15a (Small ribosomal subunit protein uS8, UniProt P62245)
Rps14 (Small ribosomal subunit protein uS11, UniProt P62264)
Rps23 (Small ribosomal subunit protein uS12, UniProt P62267)
Rps18 (Small ribosomal subunit protein uS13, UniProt P62270)
Rps29 (Small ribosomal subunit protein uS14, UniProt P62274)
Rps11 (Small ribosomal subunit protein uS17, UniProt P62281)
Rps13 (Small ribosomal subunit protein uS15, UniProt P62301)
Rps4x (Small ribosomal subunit protein eS4, UniProt P62702)
Rps6 (Small ribosomal subunit protein eS6, UniProt P62754)
Rps15 (Small ribosomal subunit protein uS19, UniProt P62843)
Rps24 (Small ribosomal subunit protein eS24, UniProt P62849)
Rps25 (Small ribosomal subunit protein eS25, UniProt P62852)
Rps26 (Small ribosomal subunit protein eS26, UniProt P62855)
Rps28 (Small ribosomal subunit protein eS28, UniProt P62858)
Fau (Ubiquitin-like FUBI-ribosomal protein eS30 fusion protein, UniProt P62862)
Rps3 (Small ribosomal subunit protein uS3, UniProt P62908)
Rps27a (Ubiquitin-ribosomal protein eS31 fusion protein, UniProt P62983)
Rps17 (Small ribosomal subunit protein eS17, UniProt P63276)
Rps12 (Small ribosomal subunit protein eS12, UniProt P63323)
Rps10 (Small ribosomal subunit protein eS10, UniProt P63325)
Rps3a1 (Small ribosomal subunit protein eS1, UniProt P97351)
Rps5 (Small ribosomal subunit protein uS7, UniProt P97461)
Rps9 (Small ribosomal subunit protein uS4, UniProt Q6ZWN5)
Rps21 (Small ribosomal subunit protein eS21, UniProt Q9CQR2)
Rps19 (Small ribosomal subunit protein eS19, UniProt Q9CZX8)
RNA URS00005B0A54_10090
one of Rps27 (Small ribosomal subunit protein eS27, UniProt Q6ZWU9), Rps27l (Small ribosomal subunit protein eS27-like, UniProt Q6ZWY3)

Evidence: biological system reconstruction evidence based on inference from background scientific knowledge used in manual assertion (ECO:0005547)
References: PMID 30075139, PMID 25901680

Complex: 40S cytosolic small ribosomal subunit
Complex Portal accession: CPX-5261
Also called: SSU

Component of the ribosome, the site of protein biosynthesis resulting from translation of messenger RNA (mRNA). Acts as the decoding centre of the ribosome which brings mRNA and aminoacylated transfer (t)RNAs together, with the 16S ribosomal (r)RNA being required for the selection of the cognate tRNA.

Properties: The human ribosome (80S) has a molecular weight of 4.3 MDa: the large subunit (60S)(CPX-5262) consists of 28S, 5S and 5.8S rRNAs and 47 ribonucleproteins (RPs), while the small subunit (40S) possesses a single 18S rRNA chain and 32 RPs. Unlike yeast, in which the majority of RPs have paralogs due to genome duplications, only few of RPs have paralogs in mouse. Some RP paralogs are shown to have different tissue specificity and, as in some case, to be mutual exclusive. Ribosome heterogeneity is not unique to the protein components of the ribosome: it can also occur at the level of rRNA. The rRNAs are encoded by multiple copies of ribosomal DNA (rDNA) on different chromosomes. Distinct rRNA usage has been suggested to correlate with different developmental stages. The core of the 40S subunit is formed by the 18S ribosomal RNA, whilst the ribosomal proteins create binding sites for the mRNA and the tRNA A-site, P-site and E-site. Whilst there is normally considered to be a single copy of each polymer in the mature ribosome, there is evidence that the composition can vary in response to physiological conditions, potentially altering the translational efficiency of distinct mRNAs.

Gene Ontology: cytoplasmic translation (GO:0002181); cytosolic small ribosomal subunit (GO:0022627); translation regulator activity (GO:0045182); cytoplasm (GO:0005737); tRNA binding (GO:0000049)